A logical model


Species
- INSR:INS_complex_neuron: symbol csa2015; levels 0-1; hgnc INS; hgnc 6081; refseq NM_000207; GeneID 3630; Ensembl ENSG00000254647; UniProt P01308 INS; hgnc 6091; Ensembl ENSG00000171105
- EIF4EBP1:EIF4E_complex: symbol csa1511; levels 0-1; hgnc 3288; UniProt Q13541 EIF4EBP1; GeneID 1978; hgnc EIF4EBP1; refseq NM_004095; Ensembl ENSG00000187840; hgnc 3287; GeneID 1977
- PP2A_complex: symbol csa2011; levels 0-1; GeneID 5515; Ensembl ENSG00000113575; refseq NM_002715; UniProt P67775 PPP2CA; hgnc 9299; hgnc PPP2CA; refseq NM_001009552; Ensembl ENSG00000104695
- AMPK_complex: symbol csa1821; levels 0-1; fixed; GO:0031588
- IDE:SNCA_space_protofibril_complex: symbol csa2017; levels 0-1; GeneID 3416; UniProt P14735 IDE; hgnc 5381; refseq NM_004969; Ensembl ENSG00000119912; hgnc IDE
- mTORC2_complex: symbol csa1527; levels 0-1; GO:0031932
- GFRA1:GDNF_complex: symbol csa876; levels 0-1; hgnc 4243; Ensembl ENSG00000151892; hgnc GFRA1; refseq NM_145793; GeneID 2674; UniProt P56159 GFRA1; hgnc 4232; Ensembl ENSG00000168621
- RET:GFRA1:GDNF_complex: symbol csa875; levels 0-1; hgnc 4232; Ensembl ENSG00000168621; GeneID 2668; UniProt P39905 GDNF; hgnc GDNF; refseq NM_000514; hgnc 4243; Ensembl ENSG00000151892
- mTORC1_complex_neuron: symbol csa1832; levels 0-1; GO:0031931
- 4EBP1:AGO2_complex: symbol csa1793; levels 0-1; hgnc 3288; UniProt Q13541 EIF4EBP1; GeneID 1978; hgnc EIF4EBP1; refseq NM_004095; Ensembl ENSG00000187840; refseq NM_012154; hgnc 3263
- protofibril_complex: symbol csa2012; levels 0-1; hgnc 11138; Ensembl ENSG00000145335; hgnc SNCA; refseq NM_000345; UniProt P37840 SNCA; GeneID 6622
- Calcineurin_complex: symbol csa1824; levels 0-1; GO:0005955
- INSR:INS_complex_endocytic_space_vesicle: symbol csa2016; levels 0-1; hgnc INS; hgnc 6081; refseq NM_000207; GeneID 3630; Ensembl ENSG00000254647; UniProt P01308 INS; hgnc 6091; Ensembl ENSG00000171105
- v-ATPase_complex: symbol csa1833; levels 0-1; fixed; GO:0046611
- TFEB:SNCA_complex: symbol csa1830; levels 0-1; hgnc 11138; Ensembl ENSG00000145335; hgnc SNCA; refseq NM_000345; UniProt P37840 SNCA; GeneID 6622; hgnc TFEB; hgnc 11753
- NGF_space_receptor_complex: symbol csa1514; levels 0-1; GeneID 4803; hgnc NGF; UniProt P01138 NGF; Ensembl ENSG00000134259; refseq NM_002506; hgnc 7808; UniProt P04629 NTRK1; hgnc NTRK1
- Ragulator:SLC38A9_complex: symbol csa1822; levels 0-1; Ensembl ENSG00000177058; refseq NM_173514; GeneID 153129; hgnc SLC38A9; UniProt Q8NBW4 SLC38A9; hgnc 26907
- mTORC1_complex_neuron: symbol csa1820; levels 0-1; GO:0031931
- TFEB:14-3-3_complex: symbol csa1823; levels 0-1; InterPro IPR000308; hgnc TFEB; hgnc 11753; refseq NM_001167827; Ensembl ENSG00000112561; GeneID 7942; UniProt P19484 TFEB
- RISC_complex: symbol csa1794; levels 0-1; GO:0016442; refseq NM_012154; hgnc 3263; hgnc AGO2; UniProt Q9UKV8 AGO2; Ensembl ENSG00000123908; GeneID 27161
- TFEB_phosphorylated: symbol sa11348; levels 0-1; hgnc TFEB; hgnc 11753; refseq NM_001167827; Ensembl ENSG00000112561; GeneID 7942; UniProt P19484 TFEB
- AKT1_phosphorylated: symbol sa11347; levels 0-1; GeneID 207; hgnc 391; hgnc AKT1; refseq NM_005163; UniProt P31749 AKT1; Ensembl ENSG00000142208
- PTEN: symbol sa9529; levels 0-1; fixed; hgnc 9588; hgnc PTEN; GeneID 5728; Ensembl ENSG00000171862; refseq NM_000314; UniProt P60484 PTEN
- RPS6KB1: symbol sa9562; levels 0-1; fixed; hgnc 10436; UniProt P23443 RPS6KB1; GeneID 6198; Ensembl ENSG00000108443; hgnc RPS6KB1; refseq NM_003161
- MAPK1: symbol sa11378; levels 0-1; fixed; Ensembl ENSG00000100030; UniProt P28482 MAPK1; hgnc 6871; GeneID 5594; hgnc MAPK1; refseq NM_002745
- SNCA: symbol sa11369; levels 0-1; fixed; hgnc 11138; Ensembl ENSG00000145335; hgnc SNCA; refseq NM_000345; UniProt P37840 SNCA; GeneID 6622
- NEDD4: symbol sa9566; levels 0-1; fixed; GeneID 4734; refseq NM_198400; UniProt P46934 NEDD4; Ensembl ENSG00000069869; hgnc 7727; hgnc NEDD4
- GFRA1: symbol sa5922; levels 0-1; fixed; hgnc 4243; Ensembl ENSG00000151892; hgnc GFRA1; refseq NM_145793; GeneID 2674; UniProt P56159 GFRA1
- RPS15_phosphorylated: symbol sa11177; levels 0-1; GeneID 6209; UniProt P62841 RPS15; hgnc RPS15; Ensembl ENSG00000115268; hgnc 10388; refseq NM_001018
- Let7_rna: symbol sa11208; levels 0-1; fixed; hgnc MIRLET7A1
- PI3K_space_cascade_phenotype: symbol sa9528; levels 0-1; GO:0014065
- amino_space_acid_simple_molecule: symbol sa11346; levels 0-1; CHEBI:33709
- NGF: symbol sa9582; levels 0-1; fixed; GeneID 4803; hgnc NGF; UniProt P01138 NGF; Ensembl ENSG00000134259; refseq NM_002506; hgnc 7808
- rapamycin_drug: symbol sa11343; levels 0-1; fixed; CHEBI:9168
- NTRK1: symbol sa9583; levels 0-1; fixed; UniProt P04629 NTRK1; hgnc NTRK1; GeneID 4914; hgnc 8031; refseq NM_002529; Ensembl ENSG00000198400
- GDNF: symbol sa5923; levels 0-1; fixed; hgnc 4232; Ensembl ENSG00000168621; GeneID 2668; UniProt P39905 GDNF; hgnc GDNF; refseq NM_000514
- INSR: symbol sa12340; levels 0-1; hgnc 6091; Ensembl ENSG00000171105; UniProt P06213 INSR; hgnc INSR; refseq NM_000208; GeneID 3643
- RPS6KB1_phosphorylated: symbol sa9573; levels 0-1; hgnc 10436; UniProt P23443 RPS6KB1; GeneID 6198; Ensembl ENSG00000108443; hgnc RPS6KB1; refseq NM_003161
- ROS_simple_molecule_default_compartment: symbol sa9565; levels 0-1; fixed; CHEBI:26523
- TFDP1: symbol sa11213; levels 0-1; fixed; Ensembl ENSG00000198176; UniProt Q14186 TFDP1; hgnc TFDP1; GeneID 7027; refseq NM_007111; hgnc 11749
- mir-184*_rna: symbol sa11209; levels 0-1; fixed; hgnc MIR184
- autophagy_phenotype: symbol sa11344; levels 0-1; GO:0006914
- GPCR_space_activity_phenotype: symbol sa9522; levels 0-1; fixed; GO:0004930
- INS_default_compartment: symbol sa12341; levels 0-1; fixed; hgnc INS; hgnc 6081; refseq NM_000207; GeneID 3630; Ensembl ENSG00000254647; UniProt P01308 INS
- DDIT3: symbol sa9483; levels 0-1; fixed; hgnc DDIT3; GeneID 1649; UniProt P35638 DDIT3; hgnc 2726; refseq NM_004083; Ensembl ENSG00000175197; UniProt P0DPQ6 DDIT3
- IRS1_phosphorylated: symbol sa9617; levels 0-1; hgnc 6125; GeneID 3667; refseq NM_005544; UniProt P35568 IRS1; Ensembl ENSG00000169047; hgnc IRS1
- AKT1: symbol sa9491; levels 0-1; GeneID 207; hgnc 391; hgnc AKT1; refseq NM_005163; UniProt P31749 AKT1; Ensembl ENSG00000142208
- IDE_endocytic_space_vesicle: symbol sa12356; levels 0-1; GeneID 3416; UniProt P14735 IDE; hgnc 5381; refseq NM_004969; Ensembl ENSG00000119912; hgnc IDE
- ER_space_stress_phenotype: symbol sa11181; levels 0-1; fixed; GO:0034976
- CCN4: symbol sa9502; levels 0-1; fixed; hgnc 12769; refseq NM_003882; UniProt O95388 CCN4; hgnc CCN4; GeneID 8840; Ensembl ENSG00000104415
- MAPK14_phosphorylated: symbol sa9655; levels 0-1; fixed; Ensembl ENSG00000112062; hgnc 6876; UniProt Q16539 MAPK14; hgnc MAPK14; GeneID 1432; refseq NM_001315
- 14-3-3_neuron: symbol sa11356; levels 0-1; fixed; InterPro IPR000308
- RTK_space_activity_phenotype: symbol sa9498; levels 0-1; GO:0004714
- IGF1R: symbol sa12347; levels 0-1; hgnc 5465; UniProt P08069 IGF1R; Ensembl ENSG00000140443; GeneID 3480; hgnc IGF1R; refseq NM_000875
- EIF4E: symbol sa11182; levels 0-1; fixed; hgnc 3287; GeneID 1977; UniProt P06730 EIF4E; Ensembl ENSG00000151247; hgnc EIF4E; refseq NM_001968
- EIF4EBP1: symbol sa11174; levels 0-1; fixed; hgnc 3288; UniProt Q13541 EIF4EBP1; GeneID 1978; hgnc EIF4EBP1; refseq NM_004095; Ensembl ENSG00000187840
- RET: symbol sa5924; levels 0-1; fixed; GeneID 5979; hgnc 9967; hgnc RET; Ensembl ENSG00000165731; refseq NM_020975; UniProt P07949 RET
- PDPK1: symbol sa9500; levels 0-1; Ensembl ENSG00000140992; GeneID 5170; hgnc 8816; refseq NM_001261816; hgnc PDPK1; UniProt O15530 PDPK1
- IDE_neuron: symbol sa12360; levels 0-1; fixed; GeneID 3416; UniProt P14735 IDE; hgnc 5381; refseq NM_004969; Ensembl ENSG00000119912; hgnc IDE
- ATP_simple_molecule: symbol sa9486; levels 0-1; fixed; CHEBI:15422; PubChem 5957; cas 56-65-5; HMDB HMDB0000538; KEGG C00002
- INS_endocytic_space_vesicle: symbol sa12352; levels 0-1; hgnc INS; hgnc 6081; refseq NM_000207; GeneID 3630; Ensembl ENSG00000254647; UniProt P01308 INS
- AGO2: symbol sa11175; levels 0-1; fixed; refseq NM_012154; hgnc 3263; hgnc AGO2; UniProt Q9UKV8 AGO2; Ensembl ENSG00000123908; GeneID 27161
- LRRK2_neuron: symbol sa11192; levels 0-1; fixed; GeneID 120892; UniProt Q5S007 LRRK2; refseq NM_198578; hgnc 18618; refseq XM_058513; Ensembl ENSG00000188906; hgnc LRRK2
- E2F1: symbol sa11212; levels 0-1; fixed; refseq NM_005225; UniProt Q01094 E2F1; hgnc E2F1; hgnc 3113; GeneID 1869; Ensembl ENSG00000101412
- IGF1: symbol sa12377; levels 0-1; fixed; hgnc 5464; refseq NM_000618; Ensembl ENSG00000017427; UniProt P05019 IGF1; hgnc IGF1; GeneID 3479
- caloric_space_restriction_phenotype: symbol sa11377; levels 0-1; fixed; GO:0061433
- cytosolic_space_calcium_space_ion_space_homeostasis_phenotype: symbol sa9538; levels 0-1; fixed; GO:0051480
- LYNUS_phenotype: symbol sa11357; levels 0-1; fixed
- PRKCD: symbol sa11389; levels 0-1; fixed; hgnc PRKCD; UniProt Q05655 PRKCD; GeneID 5580; Ensembl ENSG00000163932; hgnc 9399; refseq NM_001316327
- Ca2+_ion: symbol sa11350; levels 0-1; CHEBI:29108
- ROCK2: symbol sa9521; levels 0-1; fixed; Ensembl ENSG00000134318; GeneID 9475; hgnc 10252; hgnc ROCK2; refseq NM_001321643; UniProt O75116 ROCK2
- translation_phenotype: symbol sa11173; levels 0-1; GO:0006412
- ROS_simple_molecule_neuron: symbol sa11371; levels 0-1; fixed; CHEBI:26523
- GSK3B: symbol sa11365; levels 0-1; hgnc GSK3B; GeneID 2932; Ensembl ENSG00000082701; hgnc 4617; UniProt P49841 GSK3B; refseq NM_001146156
- EIF4EBP1_phosphorylated: symbol sa11188; levels 0-1; hgnc 3288; UniProt Q13541 EIF4EBP1; GeneID 1978; hgnc EIF4EBP1; refseq NM_004095; Ensembl ENSG00000187840
- EIF2A_phosphorylated: symbol sa11180; levels 0-1; GeneID 83939; hgnc 3254; refseq NM_032025; Ensembl ENSG00000144895; hgnc EIF2A; UniProt Q9BY44 EIF2A
- LRRK2_neuron: symbol sa11179; levels 0-1; GeneID 120892; UniProt Q5S007 LRRK2; refseq NM_198578; hgnc 18618; refseq XM_058513; Ensembl ENSG00000188906; hgnc LRRK2
- Akt_space_pathway_phenotype: symbol sa6094; levels 0-1; GO:0043491
- proteolysis_phenotype: symbol sa11197; levels 0-1; GO:0030162
- EIF2AK3: symbol sa11376; levels 0-1; hgnc 3255; Ensembl ENSG00000172071; hgnc EIF2AK3; UniProt Q9NZJ5 EIF2AK3; GeneID 9451; refseq NM_004836
- PHLPP1: symbol sa9482; levels 0-1; fixed; hgnc 20610; Ensembl ENSG00000081913; hgnc PHLPP1; refseq NM_194449; UniProt O60346 PHLPP1; GeneID 23239
- ERK1_space_and_space_ERK2_space_cascade_phenotype: symbol sa8286; levels 0-1; GO:0070371
- neuron_space_death_phenotype: symbol sa11199; levels 0-1; GO:1901216
- MCOLN1: symbol sa11352; levels 0-1; UniProt Q9GZU1 MCOLN1; hgnc 13356; refseq NM_020533; GeneID 57192; hgnc MCOLN1; Ensembl ENSG00000090674

Logical rules
- INSR:INS_complex_neuron: level 1 if sa12340 = 1 and sa12341 = 1; otherwise 0
   inputs: INSR (activates), INS_default_compartment (activates)
   PMID 25813876
- EIF4EBP1:EIF4E_complex: level 1 if sa11182 = 1 and sa11174 = 1; otherwise 0
   inputs: EIF4E (activates), EIF4EBP1 (activates)
   PMID 22378780, PMID 22610403, PMID 18701920, PMID 21159966
- PP2A_complex: level 1 if csa2012 = 0; otherwise 0
   inputs: protofibril_complex (inhibits)
   PMID 25813876
- IDE:SNCA_space_protofibril_complex: level 1 if sa12360 = 1 and csa2012 = 1; otherwise 0
   inputs: IDE_neuron (activates), protofibril_complex (activates)
   PMID 26228656
- mTORC2_complex: level 1 if sa9562 = 0; otherwise 0
   inputs: RPS6KB1 (inhibits)
   PMID 19963289
- GFRA1:GDNF_complex: level 1 if sa5922 = 1 and sa5923 = 1; otherwise 0
   inputs: GFRA1 (activates), GDNF (activates)
   PMID 21144600
- RET:GFRA1:GDNF_complex: level 1 if csa876 = 1 and sa5924 = 1; otherwise 0
   inputs: GFRA1:GDNF_complex (activates), RET (activates)
   PMID 23220632, PMID 26555190, PMID 21144600
- mTORC1_complex_neuron (csa1832): level 1 if csa1820 = 1 and sa11357 = 1; otherwise 0
   inputs: mTORC1_complex_neuron (csa1820) (activates), LYNUS_phenotype (activates)
   PMID 27621362, PMID 26968346
- 4EBP1:AGO2_complex: level 1 if sa11188 = 1 and sa11175 = 1 and sa11179 = 1; otherwise 0
   inputs: EIF4EBP1_phosphorylated (activates), AGO2 (activates), LRRK2_neuron (sa11179) (activates)
   PMID 20671708
- protofibril_complex: level 1 if sa11369 = 1; otherwise 0
   inputs: SNCA (activates)
   PMID 25813876
- Calcineurin_complex: level 1 if sa11350 = 1 or sa11350 = 1; otherwise 0
   inputs: Ca2+_ion (activates)
   PMID 26813791, PMID 27299292, PMID 25720963, PMID 26000950
- INSR:INS_complex_endocytic_space_vesicle: level 1 if csa2015 = 1; otherwise 0
   inputs: INSR:INS_complex_neuron (activates)
- TFEB:SNCA_complex: level 1 if sa11369 = 1 and sa11348 = 1; otherwise 0
   inputs: SNCA (activates), TFEB_phosphorylated (activates)
   PMID 23610405, PMID 27299292
- NGF_space_receptor_complex: level 1 if sa9582 = 1 and sa9583 = 1; otherwise 0
   inputs: NGF (activates), NTRK1 (activates)
   PMID 25250333, PMID 12913110
- Ragulator:SLC38A9_complex: level 1 if csa1833 = 1; otherwise 0
   inputs: v-ATPase_complex (activates)
   PMID 27621362, PMID 27197071
- mTORC1_complex_neuron (csa1820): level 1 if sa11347 = 1 or sa11346 = 1 or sa11343 = 0 or csa1821 = 0 or csa1832 = 1 and csa1822 = 1; otherwise 0
   inputs: AKT1_phosphorylated (activates), amino_space_acid_simple_molecule (activates), rapamycin_drug (inhibits), AMPK_complex (inhibits), mTORC1_complex_neuron (csa1832) (activates), Ragulator:SLC38A9_complex (activates)
   PMID 19143635, PMID 23802099, PMID 21307646, PMID 27621362, PMID 23361334, PMID 26968346
- TFEB:14-3-3_complex: level 1 if sa11348 = 1 and sa11356 = 1 and sa11365 = 1; otherwise 0
   inputs: TFEB_phosphorylated (activates), 14-3-3_neuron (activates), GSK3B (activates)
   PMID 22692423, PMID 27299292, PMID 22576015
- RISC_complex: level 1 if sa11175 = 1 and sa11209 = 1 and sa11208 = 1 and sa11179 = 0; otherwise 0
   inputs: AGO2 (activates), mir-184*_rna (activates), Let7_rna (activates), LRRK2_neuron (sa11179) (inhibits)
   PMID 20671708, PMID 23600457
- TFEB_phosphorylated: level 1 if (csa1820 = 1 or sa11378 = 1) and csa1824 = 0; otherwise 0
   inputs: Calcineurin_complex (inhibits), mTORC1_complex_neuron (csa1820) (activates), MAPK1 (activates)
   PMID 22517549, PMID 25720963, PMID 21680833, PMID 22692423, PMID 22343943, PMID 26000950
- AKT1_phosphorylated: level 1 if (sa9500 = 1 or csa1527 = 1 or sa6094 = 1) and sa9491 = 1 and sa9521 = 0; otherwise 0
   inputs: AKT1 (activates), PDPK1 (activates), ROCK2 (inhibits), mTORC2_complex (activates), Akt_space_pathway_phenotype (activates)
   PMID 21303898, PMID 25009465, PMID 24466133, PMID 25324725, PMID 23802099, PMID 19118169
- RPS15_phosphorylated: level 1 if sa11179 = 1; otherwise 0
   inputs: LRRK2_neuron (sa11179) (activates)
   PMID 24725399, PMID 24725412
- PI3K_space_cascade_phenotype: level 1 if csa1514 = 1 or sa9617 = 1 or sa9538 = 1 or sa9502 = 1 or csa875 = 1 or sa9498 = 1 or sa9529 = 0 or sa9522 = 1; otherwise 0
   inputs: NGF_space_receptor_complex (activates), IRS1_phosphorylated (activates), cytosolic_space_calcium_space_ion_space_homeostasis_phenotype (activates), CCN4 (activates), RET:GFRA1:GDNF_complex (activates), RTK_space_activity_phenotype (activates), PTEN (inhibits), GPCR_space_activity_phenotype (activates)
   PMID 25250333, PMID 21303898, PMID 19861158, PMID 19963289, PMID 18287535, PMID 20146080
- amino_space_acid_simple_molecule: level 1 if sa11344 = 1; otherwise 0
   inputs: autophagy_phenotype (activates)
   PMID 26968346
- INSR: level 1 if csa2016 = 1; otherwise 0
   inputs: INSR:INS_complex_endocytic_space_vesicle (activates)
- RPS6KB1_phosphorylated: level 1 if csa2011 = 0 or sa9562 = 1 and csa1820 = 1; otherwise 0
   inputs: PP2A_complex (inhibits), RPS6KB1 (activates), mTORC1_complex_neuron (csa1820) (activates)
   PMID 25813876, PMID 21329690
- autophagy_phenotype: level 1 if csa1821 = 1 or sa11192 = 1; otherwise 0
   inputs: AMPK_complex (activates), LRRK2_neuron (sa11192) (activates)
   PMID 26968346, PMID 20526321, PMID 24725399, PMID 23813973, PMID 22407749
- IRS1_phosphorylated: level 1 if sa12347 = 1 or csa2015 = 1 or (sa9655 = 1 or sa9573 = 1 or csa2012 = 1) and sa9617 = 1 and csa2011 = 0; otherwise 0
   inputs: IGF1R (activates), INSR:INS_complex_neuron (activates), IRS1_phosphorylated (activates), MAPK14_phosphorylated (activates), RPS6KB1_phosphorylated (activates), PP2A_complex (inhibits), protofibril_complex (activates)
   PMID 25813876, PMID 20548331, PMID 18287535, PMID 25813876, PMID 20548331, PMID 18287535
- AKT1: level 1 if (sa9482 = 1 or sa9483 = 1) and sa11347 = 1 and sa9486 = 0; otherwise 0
   inputs: AKT1_phosphorylated (activates), PHLPP1 (activates), ATP_simple_molecule (inhibits), DDIT3 (activates)
   PMID 21303898, PMID 21711983, PMID 23802099, PMID 22761832, PMID 24285894
- IDE_endocytic_space_vesicle: level 1 if csa2017 = 1; otherwise 0
   inputs: IDE:SNCA_space_protofibril_complex (activates)
   PMID 26228656
- RTK_space_activity_phenotype: level 1 if csa875 = 1 or sa12347 = 1; otherwise 0
   inputs: RET:GFRA1:GDNF_complex (activates), IGF1R (activates)
   PMID 21144600, PMID 19963289
- IGF1R: level 1 if sa9566 = 0 or sa9565 = 0 or sa12341 = 1 or sa12377 = 1; otherwise 0
   inputs: NEDD4 (inhibits), ROS_simple_molecule_default_compartment (inhibits), INS_default_compartment (activates), IGF1 (activates)
   PMID 22875931, PMID 16877542, PMID 19861158, PMID 25813876, PMID 20548331, PMID 18287535
- PDPK1: level 1 if sa9528 = 1; otherwise 0
   inputs: PI3K_space_cascade_phenotype (activates)
   PMID 25009465, PMID 23151077, PMID 19963289, PMID 20842175
- INS_endocytic_space_vesicle: level 1 if csa2016 = 1; otherwise 0
   inputs: INSR:INS_complex_endocytic_space_vesicle (activates)
- Ca2+_ion: level 1 if sa11352 = 1 or sa11376 = 1; otherwise 0
   inputs: MCOLN1 (activates), EIF2AK3 (activates)
   PMID 25720963, PMID 26000950, PMID 27299292, PMID 26813791
- translation_phenotype: level 1 if sa11177 = 1 or sa11182 = 1 or sa9573 = 1 or sa11180 = 0 or sa11212 = 1 or sa11213 = 1; otherwise 0
   inputs: RPS15_phosphorylated (activates), EIF4E (activates), RPS6KB1_phosphorylated (activates), EIF2A_phosphorylated (inhibits), E2F1 (activates), TFDP1 (activates)
   PMID 24725399, PMID 24725412, PMID 22378780, PMID 22610403, PMID 18701920, PMID 21159966
- GSK3B: level 1 if sa11389 = 0; otherwise 0
   inputs: PRKCD (inhibits)
   PMID 27617930
- EIF4EBP1_phosphorylated: level 1 if (sa11179 = 1 or csa1820 = 1) and sa11174 = 1; otherwise 0
   inputs: EIF4EBP1 (activates), LRRK2_neuron (sa11179) (activates), mTORC1_complex_neuron (csa1820) (activates)
   PMID 23082216, PMID 20090955, PMID 18701920, PMID 21159966
- EIF2A_phosphorylated: level 1 if sa11181 = 1; otherwise 0
   inputs: ER_space_stress_phenotype (activates)
   PMID 22539924, PMID 23804767, PMID 17254549, PMID 24353213
- LRRK2_neuron (sa11179): level 1 if sa11192 = 1 or sa11192 = 1 or sa11192 = 1; otherwise 0
   inputs: LRRK2_neuron (sa11192) (activates)
   PMID 20671708, PMID 20671708, PMID 25899482, PMID 24725412, PMID 22988863, PMID 25251388
- Akt_space_pathway_phenotype: level 1 if csa875 = 1 or sa11369 = 0; otherwise 0
   inputs: RET:GFRA1:GDNF_complex (activates), SNCA (inhibits)
   PMID 26555190, PMID 21144600, PMID 23220632
- proteolysis_phenotype: level 1 if sa11192 = 1; otherwise 0
   inputs: LRRK2_neuron (sa11192) (activates)
   PMID 22407749
- EIF2AK3: level 1 if sa11181 = 1; otherwise 0
   inputs: ER_space_stress_phenotype (activates)
   PMID 27299292, PMID 26813791
- ERK1_space_and_space_ERK2_space_cascade_phenotype: level 1 if sa11369 = 0 or csa875 = 1; otherwise 0
   inputs: SNCA (inhibits), RET:GFRA1:GDNF_complex (activates)
   PMID 23220632, PMID 26555190, PMID 21144600
- neuron_space_death_phenotype: level 1 if sa11343 = 0 or sa11173 = 1; otherwise 0
   inputs: rapamycin_drug (inhibits), translation_phenotype (activates)
   PMID 19684592, PMID 24725399, PMID 19684592, PMID 24725412
- MCOLN1: level 1 if sa11377 = 1 or sa11371 = 1; otherwise 0
   inputs: caloric_space_restriction_phenotype (activates), ROS_simple_molecule_neuron (activates)
   PMID 27621362, PMID 27357649

This is source (SBML model, repository sybila/biodivine-boolean-models).